Pathway figure: Inflammatory signaling pathways of SYGCT therapy for asthma-IBS
Paper: Network pharmacology integrated with molecular docking and molecular dynamics simulations to explore the mechanism of Shaoyao Gancao Tang in the treatment of asthma and irritable bowel syndrome. Mengjiao Ren, et al. Medicine (Baltimore). 2024 Dec 13;103(50). PMC11651441, F11
Automatic matches of the figure's words to Homo sapiens gene names (unchecked): CD4, MEI1, TRADD, FADD, IL17RB, NEB, TOE1, TBK1, TRA, TRAF4, USP25, TAB3, 100187907, TRAF6, CXCL2, CCL2, CXCL10, TNF, MT-CO2, LCN2, S100A7, S100A9, MMP9, MMP13, APC, IRF4, JAK3, JAK1, JAK2, RORA, AHR, DAO, CD38, FOS, LAT, STAT6, GATA3, IFNR, FOXP3, AN, RHOD

Caption: Inflammatory signaling pathways of SYGCT therapy for asthma-IBS. Arrows indicate upstream and downstream relationships between genes. The colored are the genes involved in the network, and the pink ones are the potential genes for SYGCT therapy for asthma-IBS. IBS = irritable bowel syndrome, SYGCT = Shaoyao Gancao Tang
